Target: BMPR2+TGFBR1
Organism: Homo sapiens
Identifier: complex of P36897_Q13873

Regulation collected from pathway and interaction resources:
GDF9 (Growth/differentiation factor 9) acts on BMPR2+TGFBR1 [CellPhoneDB, ICELLNET; PMID 12135884, 1468485]

Intercellular roles and location: cell surface, extracellular, plasma membrane, plasma membrane transmembrane, receptor, transmembrane